Left side:
- fumarate [fumarate(2−)] (inside): CHEBI:29806; formula C4H2O4, charge -2; SMILES O=C([O-])/C=C/C(=O)[O-]
- 2 x H(+) [hydron] (inside): CHEBI:15378; formula H, charge 1; SMILES [H+]
Right side:
- fumarate [fumarate(2−)] (outside): CHEBI:29806; formula C4H2O4, charge -2; SMILES O=C([O-])/C=C/C(=O)[O-]
- 2 x H(+) [hydron] (outside): CHEBI:15378; formula H, charge 1; SMILES [H+]
Reaction SMILES (left to right): O=C([O-])/C=C/C(=O)[O-].[H+].[H+]>>O=C([O-])/C=C/C(=O)[O-].[H+].[H+]
Status: approved, transport across a membrane, chemically balanced.

Enzymes curated in Swiss-Prot (1 proteins, 1 organisms):
- Escherichia coli (strain K12): dauA, C4-dicarboxylic acid transporter DauA (P0AFR2; curator inference; PMID:23278959)

Literature: PMID:23278959

These participants make up RHEA:29331: fumarate(in) + 2 H(+)(in) = fumarate(out) + 2 H(+)(out)
Cross-references: EcoCyc TRANS-RXN-121; MetaCyc TRANS-RXN-121
